Reaction: 1,2-Diacyl-sn-glycerol(16:0/20:5(5Z,8Z,11Z,14Z,17Z)) + Phosphatidylcholine(18:2(9Z,12Z)/16:0) = 1-18:2(9Z,12Z)-2-lysophosphatidylcholine + Triacylglycerol (16:0/20:5(5Z,8Z,11Z,14Z,17Z)/16:0)
Not balanced or not checked.
Compounds:
- 1,2-Diacyl-sn-glycerol(16:0/20:5(5Z,8Z,11Z,14Z,17Z)) (MNXM1091517; biggM:12dgr160205n3)
- Phosphatidylcholine(18:2(9Z,12Z)/16:0) (MNXM1093779; biggM:pc182n6160)
- 1-18:2(9Z,12Z)-2-lysophosphatidylcholine (MNXM1091653; biggM:1agpc182)
- Triacylglycerol (16:0/20:5(5Z,8Z,11Z,14Z,17Z)/16:0) (MNXM1094180; biggM:tag160205n3160)

The same reaction in each source database:
- BiGG: 1-18:2(9Z,12Z)-2-lysophosphatidylcholine + Triacylglycerol (16:0/20:5(5Z,8Z,11Z,14Z,17Z)/16:0) = 1,2-Diacyl-sn-glycerol(16:0/20:5(5Z,8Z,11Z,14Z,17Z)) + Phosphatidylcholine(18:2(9Z,12Z)/16:0)

Names: Phospholipid: diacylglycerol acyltransferase (16:0/20:5(5Z,8Z,11Z,14Z,17Z)/16:0)

Source identifiers: BiGG PLDAGAT_PALM_EPA_PALM_PC_8_c
MetaNetX MNXR161971
